Reaction: 1-9,12-octadecadienoyl-2-4,7,10,13,16,19-docosahexaenoyl-sn-glycerol-3-phosphate (MNXM1093570) + choline (MNXM90) = Phosphatidylcholine(18:2(9Z,12Z)/22:6(4Z,7Z,10Z,13Z,16Z,19Z)) (MNXM1093791) + H2O (WATER)
Not balanced or not checked.
Compounds:
- 1-9,12-octadecadienoyl-2-4,7,10,13,16,19-docosahexaenoyl-sn-glycerol-3-phosphate (MNXM1093570; biggM:pa182n6226n3)
- choline (MNXM90; chebi:15354), C5H14NO, charge 1, SMILES C[N+](C)(C)CCO
- Phosphatidylcholine(18:2(9Z,12Z)/22:6(4Z,7Z,10Z,13Z,16Z,19Z)) (MNXM1093791; biggM:pc182n6226n3)
- H2O (WATER; mnx:WATER), H2O, charge 0, SMILES [H]O[H]

The same reaction in each source database:
- BiGG: Choline C5H14NO + H+ + 1-9,12-octadecadienoyl-2-4,7,10,13,16,19-docosahexaenoyl-sn-glycerol-3-phosphate = H2O H2O + Phosphatidylcholine(18:2(9Z,12Z)/22:6(4Z,7Z,10Z,13Z,16Z,19Z))

Names: Phospholipase D (18:2(9Z,12Z)/22:6(4Z,7Z,10Z,13Z,16Z,19Z)) (phosphatidylcholine)

Source identifiers: BiGG PLDPC_LNA_DHA_c
MetaNetX MNXR162127
